UMP biosynthesis via salvage pathway in Staphylococcus aureus (strain bovine RF122 / ET3-1)

Class: Pyrimidine metabolism

Sub-pathway: UMP from uracil
Step 1 of 1: Uracil phosphoribosyltransferase, gene upp (SAB1996c), UniProt Q2YUJ2, EC 2.4.2.9
  UMP + diphosphate = 5-phospho-alpha-D-ribose 1-diphosphate + uracil [RHEA:13017]
  Cofactors: Mg(2+)
  Regulation: Allosterically activated by GTP.
  Function: Catalyzes the conversion of uracil and 5-phospho-alpha-D-ribose 1-diphosphate (PRPP) to UMP and diphosphate.
  Evidence for the pathway: by sequence model

Sub-pathway: UMP from uridine
Step 1 of 1: Uridine kinase, gene udk (SAB1482c), UniProt Q2YT67, EC 2.7.1.48
  uridine + ATP = UMP + ADP + H(+) [RHEA:16825]
  cytidine + ATP = CMP + ADP + H(+) [RHEA:24674]
  Location: Cytoplasm
  Evidence for the pathway: by sequence model
